alanine degradation III

Organism: Mus musculus
Source: MouseCyc (gene list; steps from MetaCyc)

Identifier: ALANINE-DEG3-PWY
Pathway class: L-alanine Degradation
Expected taxonomic range: Eukaryota
References: PMID 16495081, 1992953, 7764540, 15663181, 10762259, 11863375

Summary (from the reference record of this pathway):
In eukaryotes, L-alanine is degraded through transamination to pyruvate by alanine aminotransferase. Pyruvate is transported into the mitochondrion where it is oxidatively decarboxylated by the pyruvate dehydrogenase complex to carbon dioxide and acetyl-CoA (as shown in the pathway link). Acetyl-CoA enters the TCA cycle.

Biosynthetically, pyruvate is involved in gluconeogenesis (see MetaCyc pathway gluconeogenesis I) and is also a precursor of the pyruvate family of amino acids: alanine, valine, leucine and isoleucine. In plants and bacteria, it is also a precursor of isoprenoids (see MetaCyc pathway methylerythritol phosphate pathway I).

Alanine aminotransferase is a commonly used diagnostic marker in humans. It is produced mainly in the liver and its presence in serum is an indicator of liver disease [PMID 1992953]. The enzyme is present as isozymes in both the cytosol and mitochondrion. Expression of the isozymes varies among tissues and is species-specific (in [PMID 16495081]).

In bacteria, alanine is converted to pyruvate by oxidative deamination ([Gottschalk86]) (see MetaCyc pathway alanine degradation IV). An alanine aminotransferase has been identified in the archaeon Pyrococcus furiosus and is thought to function biosynthetically, transaminating pyruvate with glutamate [PMID 10762259] (see MetaCyc pathway pyruvate fermentation to acetate and alanine.

Steps:
1. L-alanine + 2-oxoglutarate <=> pyruvate + L-glutamate (EC 2.6.1.2; ALANINE-AMINOTRANSFERASE-RXN)

Genes (2): Gpt2, Gpt
